Glycosphingolipid biosynthesis - lacto and neolacto series (part 2 of 2)
Source: KEGG, through Pathway Commons. Organism: Homo sapiens.
Linked maps: Sphingolipid metabolism
The pairs below are inferred automatically from reactions and complexes. Any citations are for those, not for the pair itself.

Relations between its molecules:
alpha-L-Fuc-(1->2)-beta-D-Gal-(1->3)-beta-D-GlcNAc-(1->3)-beta-D-Gal-(1->4)-beta-D-Glc-(1->1')-Cer is used to produce GDP, UDP, alpha-D-Galp-(1->3)-[alpha-L-Fucp-(1->2)]-beta-D-Galp-(1->3)-beta-D-GlcpNAc-(1->3)-beta-D-Galp-(1->4)-beta-D-Glcp-(1->1')-Cer, alpha-L-Fuc-(1->2)-beta-D-Gal-(1->3)-[alpha-L-Fuc-(1->4)]-beta-D-GlcNAc-(1->3)-beta-D-Gal-(1->4)-beta-D-Glc-(1->1')-Cer.
alpha-Neup5NAc-(2->3)-beta-D-Galp-(1->4)-beta-D-GlcpNAc-(1->3)-beta-D-Galp-(1->4)-beta-D-Glcp-(1<->1')-Cer is used to produce 4-Hydroxy-9-fluorenone, GDP, cytidine 5'-monophosphate; alpha-Neu5Ac-(2->3)-beta-D-Gal (1->4)-[alpha-L-Fuc-(1->3)]-beta-D-GlcNAc-(1->3)-beta-D-Gal-(1->4)-beta-D-Glc-(1<->1')-Cer [PMID 10386598].
alpha-D-Gal-(1->3)-beta-D-Gal-(1->4)-beta-D-GlcNAc-(1->3)-beta-D-Gal-(1->4)-beta-D-Glc-(1<->1')-Cer is used to produce UDP-alpha-D-galactose, alpha-D-Galp-(1->3)-[alpha-L-Fucp-(1->2)]-beta-D-Galp-(1->4)-beta-D-GlcpNAc-(1->3)-beta-D-Galp-(1->4)-beta-D-Glcp-(1->1')-Cer, beta-D-galactosyl-(1->4)-N-acetyl-beta-D-glucosaminyl-(1->3)-beta-D-galactosyl-(1->4)-beta-D-glucosylceramide.
beta-D-Gal-(1->4)-beta-D-GlcNAc-(1->3)-beta-D-Gal-(1->4)-beta-D-GlcNAc-(1->3)-beta-D-Gal-(1->4)-beta-D-Glc-(1<->1')-Cer is used to produce 6,7-dimethyl-8-(1-D-ribityl)lumazine, 6,8-di-(3,3-dimethylallyl)chrysin, 6-phospho-beta-D-galactoside, UDP, VI3NeuAc-nLc6Cer, alpha-L-Fuc-(1->2)-beta-D-Gal-(1->4)-beta-D-GlcNAc-(1->3)-beta-D-Gal-(1->4)-beta-D-GlcNAc-(1->3)-beta-D-Gal-(1->4)-beta-D-Glc-(1->1')-Cer, beta-D-Gal-(1->4)-beta-D-GlcNAc-(1->3)-[beta-D-GlcNAc-(1->6)]-beta-D-Gal-(1->4)-beta-D-GlcNAc-(1->3)-beta-D-Gal-(1->4)-beta-D-Glc-(1<->1')-Cer, cytidine 5'-monophosphate.
alpha-L-Fuc-(1->2)-beta-D-Gal-(1->4)-beta-D-GlcNAc-(1->3)-[alpha-L-Fuc-(1->2)-beta-D-Gal-(1->4)-beta-D-GlcNAc-(1->6)]-beta-D-Gal-(1->4)-beta-D-GlcNAc-(1->3)-beta-D-Gal-(1->4)-beta-D-Glc-(1<->1')-Cer is used to produce 2-acyl-sn-glycero-3-phosphocholine(1+), GDP-L-fucose, beta-D-Gal-(1->4)-beta-D-GlcNAc-(1->3)-[alpha-L-Fuc-(1->2)-beta-D-Gal-(1->4)-beta-D-GlcNAc-(1->6)]-beta-D-Gal-(1->4)-beta-D-GlcNAc-(1->3)-beta-D-Gal-(1->4)-beta-D-Glc-(1<->1')-Cer.
alpha-L-Fuc-(1->2)-beta-D-Gal-(1->4)-beta-D-GlcNAc-(1->3)-beta-D-Gal-(1->4)-beta-D-GlcNAc-(1->3)-beta-D-Gal-(1->4)-beta-D-Glc-(1->1')-Cer is used to produce 5-methyl-3-isoxazolyl sulfate, UDP; alpha-D-Gal-(1->3)-[alpha-L-Fuc-(1->2)]-beta-D-Gal-(1->4)-beta-D-GlcNAc-(1->3)-beta-D-Gal-(1->4)-beta-D-GlcNAc-(1->3)-beta-D-Gal-(1->4)-beta-D-Glc-(1<->1')-Cer, alpha-D-GalNAc-(1->3)-[alpha-L-Fuc-(1->2)]-beta-D-Gal-(1->4)-beta-D-GlcNAc-(1->3)-beta-D-Gal-(1->4)-beta-D-GlcNAc-(1->3)-beta-D-Gal-(1->4)-beta-D-Glc-(1->1')-Cer [PMID 2121736, 11421346, 12198488].
beta-D-Gal-(1->4)-beta-D-GlcNAc-(1->3)-[beta-D-Gal-(1->4)-beta-D-GlcNAc-(1->6)]-beta-D-Gal-(1->4)-beta-D-GlcNAc-(1->3)-beta-D-Gal-(1->4)-beta-D-Glc-(1<->1')-Cer is used to produce 2-acyl-sn-glycero-3-phosphocholine(1+), beta-D-Gal-(1->4)-beta-D-GlcNAc-(1->3)-[alpha-L-Fuc-(1->2)-beta-D-Gal-(1->4)-beta-D-GlcNAc-(1->6)]-beta-D-Gal-(1->4)-beta-D-GlcNAc-(1->3)-beta-D-Gal-(1->4)-beta-D-Glc-(1<->1')-Cer.
alpha-D-GalNAc-(1->3)-[alpha-L-Fuc-(1->2)]-beta-D-Gal-(1->3)-beta-D-GlcNAc-(1->3)-beta-D-Gal-(1->4)-beta-D-Glc-(1->1')-Cer is used to produce GDP; alpha-D-GalNAc-(1->3)-[alpha-L-Fuc-(1->2)]-beta-D-Gal-(1->3)-[alpha-L-Fuc-(1->4)]-beta-D-GlcNAc-(1->3)-beta-D-Gal-(1->4)-beta-D-Glc-(1->1')-Cer [PMID 1977660, 12424536, 12493760].
beta-D-Gal-(1->4)-beta-D-GlcNAc-(1->3)-[alpha-L-Fuc-(1->2)-beta-D-Gal-(1->4)-beta-D-GlcNAc-(1->6)]-beta-D-Gal-(1->4)-beta-D-GlcNAc-(1->3)-beta-D-Gal-(1->4)-beta-D-Glc-(1<->1')-Cer is used to produce GDP-L-fucose, beta-D-Gal-(1->4)-beta-D-GlcNAc-(1->3)-[beta-D-Gal-(1->4)-beta-D-GlcNAc-(1->6)]-beta-D-Gal-(1->4)-beta-D-GlcNAc-(1->3)-beta-D-Gal-(1->4)-beta-D-Glc-(1<->1')-Cer; alpha-L-Fuc-(1->2)-beta-D-Gal-(1->4)-beta-D-GlcNAc-(1->3)-[alpha-L-Fuc-(1->2)-beta-D-Gal-(1->4)-beta-D-GlcNAc-(1->6)]-beta-D-Gal-(1->4)-beta-D-GlcNAc-(1->3)-beta-D-Gal-(1->4)-beta-D-Glc-(1<->1')-Cer [PMID 10386598].
UDP-alpha-D-galactose is used to produce UDP, alpha-D-Gal-(1->3)-[alpha-L-Fuc-(1->2)]-beta-D-Gal-(1->4)-beta-D-GlcNAc-(1->3)-beta-D-Gal-(1->4)-beta-D-GlcNAc-(1->3)-beta-D-Gal-(1->4)-beta-D-Glc-(1<->1')-Cer, alpha-D-Gal-(1->3)-beta-D-Gal-(1->4)-beta-D-GlcNAc-(1->3)-beta-D-Gal-(1->4)-beta-D-Glc-(1<->1')-Cer, alpha-D-Galp-(1->3)-[alpha-L-Fucp-(1->2)]-beta-D-Galp-(1->3)-beta-D-GlcpNAc-(1->3)-beta-D-Galp-(1->4)-beta-D-Glcp-(1->1')-Cer, alpha-D-Galp-(1->3)-[alpha-L-Fucp-(1->2)]-beta-D-Galp-(1->4)-beta-D-GlcpNAc-(1->3)-beta-D-Galp-(1->4)-beta-D-Glcp-(1->1')-Cer, beta-D-Gal-(1->3)-beta-D-GlcNAc-(1->3)-beta-D-Gal-(1->4)-beta-D-Glc-(1<->1')-Cer, beta-D-Gal-(1->4)-beta-D-GlcNAc-(1->3)-beta-D-Gal-(1->4)-beta-D-GlcNAc-(1->3)-beta-D-Gal-(1->4)-beta-D-Glc-(1<->1')-Cer, beta-D-galactosyl-(1->4)-N-acetyl-beta-D-glucosaminyl-(1->3)-beta-D-galactosyl-(1->4)-beta-D-glucosylceramide, spermine.
ABO controls production of UDP, UDP-alpha-D-galactose, alpha-D-Gal-(1->3)-beta-D-Gal-(1->4)-beta-D-GlcNAc-(1->3)-beta-D-Gal-(1->4)-beta-D-Glc-(1<->1')-Cer, alpha-D-Galp-(1->3)-[alpha-L-Fucp-(1->2)]-beta-D-Galp-(1->4)-beta-D-GlcpNAc-(1->3)-beta-D-Galp-(1->4)-beta-D-Glcp-(1->1')-Cer, bellidifolin, beta-D-Gal-(1->3)-beta-D-GlcNAc-(1->3)-beta-D-Gal-(1->4)-beta-D-Glc-(1<->1')-Cer, beta-D-galactosyl-(1->4)-N-acetyl-beta-D-glucosaminyl-(1->3)-beta-D-galactosyl-(1->4)-beta-D-glucosylceramide, spermine; alpha-D-Gal-(1->3)-[alpha-L-Fuc-(1->2)]-beta-D-Gal-(1->4)-beta-D-GlcNAc-(1->3)-beta-D-Gal-(1->4)-beta-D-GlcNAc-(1->3)-beta-D-Gal-(1->4)-beta-D-Glc-(1<->1')-Cer, alpha-D-GalNAc-(1->3)-[alpha-L-Fuc-(1->2)]-beta-D-Gal-(1->4)-beta-D-GlcNAc-(1->3)-beta-D-Gal-(1->4)-beta-D-GlcNAc-(1->3)-beta-D-Gal-(1->4)-beta-D-Glc-(1->1')-Cer, alpha-D-Galp-(1->3)-[alpha-L-Fucp-(1->2)]-beta-D-Galp-(1->3)-beta-D-GlcpNAc-(1->3)-beta-D-Galp-(1->4)-beta-D-Glcp-(1->1')-Cer, alpha-GalNAc-(1->3)-[alpha-Fuc-(1->2)]-beta-Gal-(1->3)-alpha-GalNAc-(1->3)-[alpha-Fuc-(1->2)]-beta-Gal-(1->4)-beta-GlcNAc-(1->3)-beta-Gal-(1->4)-beta-Glc-(1->1')-Cer [PMID 2121736, 11421346, 12198488].
B3GALT1 controls production of beta-D-Gal-(1->3)-beta-D-GlcNAc-(1->3)-beta-D-Gal-(1->4)-beta-D-Glc-(1<->1')-Cer [PMID 9582303]; UDP.
B3GALT2 controls production of UDP, beta-D-Gal-(1->3)-beta-D-GlcNAc-(1->3)-beta-D-Gal-(1->4)-beta-D-Glc-(1<->1')-Cer.
B3GALT5 controls production of beta-D-Gal-(1->3)-beta-D-GlcNAc-(1->3)-beta-D-Gal-(1->4)-beta-D-Glc-(1<->1')-Cer [PMID 3349045]; UDP.
Each of B3GNT3, B4GAT1 controls production of 6-phospho-beta-D-galactoside, UDP, beta-D-GlcpNAc-(1->3)-beta-D-Galp-(1->4)-beta-D-GlcpNAc-(1->3)-beta-D-Galp-(1->4)-beta-D-Glcp-(1<->1')-Cer.
Each of B3GNT5, B4GALT2 controls production of UDP, beta-D-galactosyl-(1->4)-N-acetyl-beta-D-glucosaminyl-(1->3)-beta-D-galactosyl-(1->4)-beta-D-glucosylceramide.
Each of B4GALT1, B4GALT3, B4GALT4 controls production of UDP, beta-D-Gal-(1->4)-beta-D-GlcNAc-(1->3)-beta-D-Gal-(1->4)-beta-D-GlcNAc-(1->3)-beta-D-Gal-(1->4)-beta-D-Glc-(1<->1')-Cer, beta-D-galactosyl-(1->4)-N-acetyl-beta-D-glucosaminyl-(1->3)-beta-D-galactosyl-(1->4)-beta-D-glucosylceramide.
Each of FUT1, FUT2 controls production of 2-acyl-sn-glycero-3-phosphocholine(1+), D-ribulose 5-phosphate, GDP, GDP-L-fucose, alpha-D-Galp-(1->3)-[alpha-L-Fucp-(1->2)]-beta-D-Galp-(1->3)-beta-D-GlcpNAc-(1->3)-beta-D-Galp-(1->4)-beta-D-Glcp-(1->1')-Cer, alpha-D-Galp-(1->3)-[alpha-L-Fucp-(1->2)]-beta-D-Galp-(1->4)-beta-D-GlcpNAc-(1->3)-beta-D-Galp-(1->4)-beta-D-Glcp-(1->1')-Cer, alpha-Fuc-(1->2)-[alpha-Fuc-(1->2)-beta-Gal-(1->3)-alpha-GalNAc-(1->3)]-beta-Gal-(1->4)-beta-GlcNAc-(1->3)-beta-Gal-(1->4)-beta-Glc-(1<->1')-Cer, alpha-L-Fuc-(1->2)-beta-D-Gal-(1->3)-beta-D-GlcNAc-(1->3)-beta-D-Gal-(1->4)-beta-D-Glc-(1->1')-Cer, alpha-L-Fuc-(1->2)-beta-D-Gal-(1->4)-beta-D-GlcNAc-(1->3)-[alpha-L-Fuc-(1->2)-beta-D-Gal-(1->4)-beta-D-GlcNAc-(1->6)]-beta-D-Gal-(1->4)-beta-D-GlcNAc-(1->3)-beta-D-Gal-(1->4)-beta-D-Glc-(1<->1')-Cer, alpha-L-Fuc-(1->2)-beta-D-Gal-(1->4)-beta-D-GlcNAc-(1->3)-beta-D-Gal-(1->4)-beta-D-Glc-(1->1')-Cer, alpha-L-Fuc-(1->2)-beta-D-Gal-(1->4)-beta-D-GlcNAc-(1->3)-beta-D-Gal-(1->4)-beta-D-GlcNAc-(1->3)-beta-D-Gal-(1->4)-beta-D-Glc-(1->1')-Cer, beta-D-Gal-(1->4)-beta-D-GlcNAc-(1->3)-[alpha-L-Fuc-(1->2)-beta-D-Gal-(1->4)-beta-D-GlcNAc-(1->6)]-beta-D-Gal-(1->4)-beta-D-GlcNAc-(1->3)-beta-D-Gal-(1->4)-beta-D-Glc-(1<->1')-Cer, beta-D-Gal-(1->4)-beta-D-GlcNAc-(1->3)-[beta-D-Gal-(1->4)-beta-D-GlcNAc-(1->6)]-beta-D-Gal-(1->4)-beta-D-GlcNAc-(1->3)-beta-D-Gal-(1->4)-beta-D-Glc-(1<->1')-Cer.
FUT3 controls production of 1-alkyl-sn-glycero-3-phosphoethanolamine, GDP, alpha-D-Gal-(1->3)-[alpha-L-Fuc-(1->2)]-beta-D-Gal-(1->3)-[alpha-L-Fuc-(1->4)]-beta-D-GlcNAc-(1->3)-beta-D-Gal-(1->4)-beta-D-Glc-(1->1')-Cer, alpha-L-Fuc-(1->2)-beta-D-Gal-(1->3)-[alpha-L-Fuc-(1->4)]-beta-D-GlcNAc-(1->3)-beta-D-Gal-(1->4)-beta-D-Glc-(1->1')-Cer; alpha-D-GalNAc-(1->3)-[alpha-L-Fuc-(1->2)]-beta-D-Gal-(1->3)-[alpha-L-Fuc-(1->4)]-beta-D-GlcNAc-(1->3)-beta-D-Gal-(1->4)-beta-D-Glc-(1->1')-Cer [PMID 1977660, 12424536, 12493760].
FUT4 controls production of 1-O-alkyl-2-O-arachidonoyl-sn-glycero-3-phosphocholine, 5-methyl-3-isoxazolyl sulfate, 6,7-dimethyl-8-(1-D-ribityl)lumazine, 6,8-di-(3,3-dimethylallyl)chrysin, 6,8-diprenylnaringenin, Aricine, GDP, alpha-L-Fuc-(1->2)-beta-D-Gal-(1->4)-[alpha-L-Fuc-(1->3)]-beta-D-GlcNAc-(1->3)-beta-D-Gal-(1->4)-beta-D-Glc-(1->1')-Cer, cobalt atom, deserpidine, prostaglandin C1.
FUT5 controls production of 1-O-alkyl-2-O-arachidonoyl-sn-glycero-3-phosphocholine, 1-alkyl-sn-glycero-3-phosphoethanolamine, 5-methyl-3-isoxazolyl sulfate, 6,7-dimethyl-8-(1-D-ribityl)lumazine, 6,8-di-(3,3-dimethylallyl)chrysin, 6,8-diprenylnaringenin, Aricine, GDP, alpha-D-Gal-(1->3)-[alpha-L-Fuc-(1->2)]-beta-D-Gal-(1->3)-[alpha-L-Fuc-(1->4)]-beta-D-GlcNAc-(1->3)-beta-D-Gal-(1->4)-beta-D-Glc-(1->1')-Cer, alpha-D-GalNAc-(1->3)-[alpha-L-Fuc-(1->2)]-beta-D-Gal-(1->3)-[alpha-L-Fuc-(1->4)]-beta-D-GlcNAc-(1->3)-beta-D-Gal-(1->4)-beta-D-Glc-(1->1')-Cer, alpha-L-Fuc-(1->2)-beta-D-Gal-(1->3)-[alpha-L-Fuc-(1->4)]-beta-D-GlcNAc-(1->3)-beta-D-Gal-(1->4)-beta-D-Glc-(1->1')-Cer, alpha-L-Fuc-(1->2)-beta-D-Gal-(1->4)-[alpha-L-Fuc-(1->3)]-beta-D-GlcNAc-(1->3)-beta-D-Gal-(1->4)-beta-D-Glc-(1->1')-Cer, alpha-Neu5Ac-(2->3)-beta-D-Gal (1->4)-[alpha-L-Fuc-(1->3)]-beta-D-GlcNAc-(1->3)-beta-D-Gal-(1->4)-beta-D-Glc-(1<->1')-Cer, cobalt atom, deserpidine, prostaglandin C1.
FUT7 controls production of GDP, alpha-Neu5Ac-(2->3)-beta-D-Gal (1->4)-[alpha-L-Fuc-(1->3)]-beta-D-GlcNAc-(1->3)-beta-D-Gal-(1->4)-beta-D-Glc-(1<->1')-Cer.
FUT9 controls production of 1-O-alkyl-2-O-arachidonoyl-sn-glycero-3-phosphocholine, 5-methyl-3-isoxazolyl sulfate, 6,7-dimethyl-8-(1-D-ribityl)lumazine, 6,8-di-(3,3-dimethylallyl)chrysin, 6,8-diprenylnaringenin, Aricine, GDP, cobalt atom, deserpidine, prostaglandin C1; alpha-L-Fuc-(1->2)-beta-D-Gal-(1->4)-[alpha-L-Fuc-(1->3)]-beta-D-GlcNAc-(1->3)-beta-D-Gal-(1->4)-beta-D-Glc-(1->1')-Cer, alpha-Neu5Ac-(2->3)-beta-D-Gal (1->4)-[alpha-L-Fuc-(1->3)]-beta-D-GlcNAc-(1->3)-beta-D-Gal-(1->4)-beta-D-Glc-(1<->1')-Cer [PMID 10386598].
GCNT2 controls production of UDP, beta-D-Gal-(1->4)-beta-D-GlcNAc-(1->3)-[beta-D-GlcNAc-(1->6)]-beta-D-Gal-(1->4)-beta-D-GlcNAc-(1->3)-beta-D-Gal-(1->4)-beta-D-Glc-(1<->1')-Cer.
Each of ST3GAL3, ST3GAL4 controls production of 1-acylglycerophosphoinositol, CMP; cytidine 5'-monophosphate [PMID 16474139].
ST3GAL6 controls production of 6,8-di-(3,3-dimethylallyl)chrysin, 6-phospho-2-dehydro-D-gluconic acid, CMP, CMP-N-acetyl-beta-neuraminic acid, VI3NeuAc-nLc6Cer, cytidine 5'-monophosphate; alpha-Neup5NAc-(2->3)-beta-D-Galp-(1->4)-beta-D-GlcpNAc-(1->3)-beta-D-Galp-(1->4)-beta-D-Glcp-(1<->1')-Cer [PMID 10206952].
ST8SIA1 controls production of 4-Hydroxy-9-fluorenone, cytidine 5'-monophosphate.
Each of nLc8Cer, barbituric acid, 1-acylglycerophosphoinositol, 2-acyl-sn-glycero-3-phosphocholine(1+) reacts with GDP-L-fucose.
UDP-N-acetylgalactosamine reacts with D-ribulose 5-phosphate, alpha-Fuc-(1->2)-[alpha-Fuc-(1->2)-beta-Gal-(1->3)-alpha-GalNAc-(1->3)]-beta-Gal-(1->4)-beta-GlcNAc-(1->3)-beta-Gal-(1->4)-beta-Glc-(1<->1')-Cer, alpha-L-Fuc-(1->2)-beta-D-Gal-(1->4)-beta-D-GlcNAc-(1->3)-beta-D-Gal-(1->4)-beta-D-GlcNAc-(1->3)-beta-D-Gal-(1->4)-beta-D-Glc-(1->1')-Cer.
UDP-D-galactose reacts with N-acetyl-beta-D-glucosaminyl-(1->3)-beta-D-galactosyl-(1->4)-beta-D-glucosylceramide(d18:1(4E)), UDP-alpha-D-galactose, alpha-L-Fuc-(1->2)-beta-D-Gal-(1->3)-beta-D-GlcNAc-(1->3)-beta-D-Gal-(1->4)-beta-D-Glc-(1->1')-Cer, alpha-L-Fuc-(1->2)-beta-D-Gal-(1->4)-beta-D-GlcNAc-(1->3)-beta-D-Gal-(1->4)-beta-D-Glc-(1->1')-Cer, beta-D-GlcpNAc-(1->3)-beta-D-Galp-(1->4)-beta-D-GlcpNAc-(1->3)-beta-D-Galp-(1->4)-beta-D-Glcp-(1<->1')-Cer.
Each of beta-D-GlcpNAc-(1->3)-beta-D-Galp-(1->4)-beta-D-GlcpNAc-(1->3)-beta-D-Galp-(1->4)-beta-D-Glcp-(1<->1')-Cer, N-acetyl-beta-D-glucosaminyl-(1->3)-beta-D-galactosyl-(1->4)-beta-D-glucosylceramide(d18:1(4E)), beta-D-Gal-(1->3)-beta-D-GlcNAc-(1->3)-beta-D-Gal-(1->4)-beta-D-Glc-(1<->1')-Cer, alpha-L-Fuc-(1->2)-beta-D-Gal-(1->4)-beta-D-GlcNAc-(1->3)-beta-D-Gal-(1->4)-beta-D-Glc-(1->1')-Cer, alpha-L-Fuc-(1->2)-beta-D-Gal-(1->3)-beta-D-GlcNAc-(1->3)-beta-D-Gal-(1->4)-beta-D-Glc-(1->1')-Cer, alpha-L-Fuc-(1->2)-beta-D-Gal-(1->4)-beta-D-GlcNAc-(1->3)-beta-D-Gal-(1->4)-beta-D-GlcNAc-(1->3)-beta-D-Gal-(1->4)-beta-D-Glc-(1->1')-Cer reacts with UDP-alpha-D-galactose.
spermine reacts with GDP-L-fucose, UDP.
UDP-N-acetyl-alpha-D-glucosamine reacts with beta-D-Gal-(1->4)-beta-D-GlcNAc-(1->3)-beta-D-Gal-(1->4)-beta-D-GlcNAc-(1->3)-beta-D-Gal-(1->4)-beta-D-Glc-(1<->1')-Cer, beta-D-galactosyl-(1->4)-N-acetyl-beta-D-glucosaminyl-(1->3)-beta-D-galactosyl-(1->4)-beta-D-glucosylceramide.
CMP-N-acetyl-beta-neuraminic acid reacts with 6,8-di-(3,3-dimethylallyl)chrysin, alpha-Neup5NAc-(2->3)-beta-D-Galp-(1->4)-beta-D-GlcpNAc-(1->3)-beta-D-Galp-(1->4)-beta-D-Glcp-(1<->1')-Cer, beta-D-Gal-(1->3)-beta-D-GlcNAc-(1->3)-beta-D-Gal-(1->4)-beta-D-Glc-(1<->1')-Cer, beta-D-Gal-(1->4)-beta-D-GlcNAc-(1->3)-beta-D-Gal-(1->4)-beta-D-GlcNAc-(1->3)-beta-D-Gal-(1->4)-beta-D-Glc-(1<->1')-Cer, beta-D-galactosyl-(1->4)-N-acetyl-beta-D-glucosaminyl-(1->3)-beta-D-galactosyl-(1->4)-beta-D-glucosylceramide.
beta-D-galactosyl-(1->4)-N-acetyl-beta-D-glucosaminyl-(1->3)-beta-D-galactosyl-(1->4)-beta-D-glucosylceramide reacts with GDP-L-fucose, UDP-alpha-D-galactose.
GDP-L-fucose reacts with 5-methyl-3-isoxazolyl sulfate, 6,8-di-(3,3-dimethylallyl)chrysin, alpha-D-Gal-(1->3)-beta-D-Gal-(1->4)-beta-D-GlcNAc-(1->3)-beta-D-Gal-(1->4)-beta-D-Glc-(1<->1')-Cer, alpha-D-GalNAc-(1->3)-[alpha-L-Fuc-(1->2)]-beta-D-Gal-(1->3)-beta-D-GlcNAc-(1->3)-beta-D-Gal-(1->4)-beta-D-Glc-(1->1')-Cer, alpha-D-Galp-(1->3)-[alpha-L-Fucp-(1->2)]-beta-D-Galp-(1->3)-beta-D-GlcpNAc-(1->3)-beta-D-Galp-(1->4)-beta-D-Glcp-(1->1')-Cer, alpha-L-Fuc-(1->2)-beta-D-Gal-(1->3)-beta-D-GlcNAc-(1->3)-beta-D-Gal-(1->4)-beta-D-Glc-(1->1')-Cer, alpha-L-Fuc-(1->2)-beta-D-Gal-(1->4)-beta-D-GlcNAc-(1->3)-beta-D-Gal-(1->4)-beta-D-Glc-(1->1')-Cer, alpha-L-Fuc-(1->2)-beta-D-Gal-(1->4)-beta-D-GlcNAc-(1->3)-beta-D-Gal-(1->4)-beta-D-GlcNAc-(1->3)-beta-D-Gal-(1->4)-beta-D-Glc-(1->1')-Cer, alpha-Neup5NAc-(2->3)-beta-D-Galp-(1->4)-beta-D-GlcpNAc-(1->3)-beta-D-Galp-(1->4)-beta-D-Glcp-(1<->1')-Cer, beta-D-Gal-(1->3)-beta-D-GlcNAc-(1->3)-beta-D-Gal-(1->4)-beta-D-Glc-(1<->1')-Cer, beta-D-Gal-(1->4)-beta-D-GlcNAc-(1->3)-[alpha-L-Fuc-(1->2)-beta-D-Gal-(1->4)-beta-D-GlcNAc-(1->6)]-beta-D-Gal-(1->4)-beta-D-GlcNAc-(1->3)-beta-D-Gal-(1->4)-beta-D-Glc-(1<->1')-Cer, beta-D-Gal-(1->4)-beta-D-GlcNAc-(1->3)-[beta-D-Gal-(1->4)-beta-D-GlcNAc-(1->6)]-beta-D-Gal-(1->4)-beta-D-GlcNAc-(1->3)-beta-D-Gal-(1->4)-beta-D-Glc-(1<->1')-Cer, beta-D-Gal-(1->4)-beta-D-GlcNAc-(1->3)-beta-D-Gal-(1->4)-beta-D-GlcNAc-(1->3)-beta-D-Gal-(1->4)-beta-D-Glc-(1<->1')-Cer, cobalt atom, deserpidine, quinoline.
cytidine 5'-monophosphate reacts with 6-phospho-2-dehydro-D-gluconic acid.
UDP reacts with alpha-D-Gal-(1->3)-beta-D-Gal-(1->4)-beta-D-GlcNAc-(1->3)-beta-D-Gal-(1->4)-beta-D-Glc-(1<->1')-Cer.